Possible Homo sapiens genes, matched automatically to the figure's text: FGGY, TP53, TP63, TP73, CDKN1A, TCEAL1, NSG1, H3P16

Caption: Knockdown of FGGY inhibits cell senescence through the p53/p21 signaling pathway in colorectal cancer. The figure was created using Figdraw (https://www.figdraw.com/). FGGY, FGGY carbohydrate kinase domain containing; sh, short hairpin
Paper: Downregulating FGGY carbohydrate kinase domain containing promotes cell senescence by activating the p53/p21 signaling pathway in colorectal cancer. Liya Liu, et al. Int J Mol Med. 2025 May;55(5). PMC11964412, F7
Pathway figure: Knockdown of FGGY inhibits cell senescence through the p53/p21 signaling pathway in colorectal cancer
